# hsa-miR-1262

Organism: Homo sapiens
Source: miRTarBase
Content: experimentally tested microRNA to target interactions; genes are those of the organism named

Repressed targets with strong evidence (1):
- ULK1 (unc-51 like autophagy activating kinase 1): PAR-CLIP, HITS-CLIP, luciferasereporterassay, qrt-pcr; PMID 33442421

Weak evidence from CLASH, PMID 23622248 (1):
- SLC2A1 (solute carrier family 2 member 1)

Weak evidence from HITS-CLIP, PMID 19536157 (3):
NRF1, STON2, USF3

Weak evidence from HITS-CLIP, PMID 23313552 (14):
- FAM151B (family with sequence similarity 151 member B)
- RETREG2 (reticulophagy regulator family member 2)
- TMEM184C (transmembrane protein 184C)
- CDC73 (cell division cycle 73)
- EXOSC2 (exosome component 2)
- ANP32B (acidic nuclear phosphoprotein 32 family member B)
- TUFT1 (tuftelin 1)
- C3orf70 (chromosome 3 open reading frame 70)
- HPSE (heparanase)
- MCF2L2 (MCF.2 cell line derived transforming sequence-like 2)
- LAX1 (lymphocyte transmembrane adaptor 1)
- ATL2 (atlastin GTPase 2)
- DAND5 (DAN domain BMP antagonist family member 5)
- AGMAT (agmatinase (putative))

Weak evidence from HITS-CLIP, PMID 23706177 (9):
- XIAP (X-linked inhibitor of apoptosis)
- PSMD9 (proteasome 26S subunit, non-ATPase 9)
- MED28 (mediator complex subunit 28)
- PARD6B (par-6 family cell polarity regulator beta)
- SLC33A1 (solute carrier family 33 member 1)
- A1BG (alpha-1-B glycoprotein)
- PRRG4 (proline rich and Gla domain 4)
- TIMM10B (translocase of inner mitochondrial membrane 10B)
- CA6 (carbonic anhydrase 6)

Weak evidence from HITS-CLIP, PMID 23824327 (25):
EHD4, OSBPL10, ACAP2, USP1, TBC1D24, MSH5, RPL18A, ARK2C, CCT4, COX18, SERPINH1, CRKL, RNASEH2B, CCNG1, SNRPD1, TBCK, MELK, KIT, ATP5MC3, ZNF107, TMEM65, TENT4B, NDUFB5, DSN1, CDC14B

Weak evidence from HITS-CLIP, PMID 24906430 (3):
- SPRYD4 (SPRY domain containing 4)
- TANGO2 (transport and golgi organization 2 homolog)
- ANGPT4 (angiopoietin 4)

Weak evidence from HITS-CLIP, PMID 27418678 (4):
- LETM1 (leucine zipper and EF-hand containing transmembrane protein 1)
- SSBP2 (single stranded DNA binding protein 2)
- TRMT2B (tRNA methyltransferase 2B)
- ZNF417 (zinc finger protein 417)

Weak evidence from HITS-CLIP, PMID 28735896 (1):
- MET (MET proto-oncogene, receptor tyrosine kinase)

Weak evidence from PAR-CLIP, PMID 20371350 (4):
CDC50B, DCAF7, SLC25A44, TNFRSF10A

Weak evidence from PAR-CLIP, PMID 21572407 (13):
GABPB1, LYRM4, PTK6, RAB3D, RPL32, SACK1F, SERPING1, SESN2, SLC71A3P, SMARCA5, YARS1, ZNF695, ZNF766

Weak evidence from PAR-CLIP, PMID 22012620 (1):
ATP6V1C1

Weak evidence from PAR-CLIP, PMID 22100165 (1):
TMPRSS4

Weak evidence from PAR-CLIP, PMID 22291592 (2):
- GJA5 (gap junction protein alpha 5)
- TXNDC16 (thioredoxin domain containing 16)

Weak evidence from PAR-CLIP, PMID 23446348 (11):
- CERS2 (ceramide synthase 2)
- CLEC4E (C-type lectin domain family 4 member E)
- CNTN4 (contactin 4)
- DIABLO (diablo IAP-binding mitochondrial protein)
- DMKN (dermokine)
- H2AC20 (H2A clustered histone 20)
- HDGF (heparin binding growth factor)
- KCNMB1 (potassium calcium-activated channel subfamily M regulatory beta subunit 1)
- NACC2 (NACC family member 2)
- SGMS2 (sphingomyelin synthase 2)
- TFPI (tissue factor pathway inhibitor)

Weak evidence from PAR-CLIP, PMID 23592263 (15):
- ARMCX6 (armadillo repeat containing X-linked 6)
- CYP11A1 (cytochrome P450 family 11 subfamily A member 1)
- EIF5 (eukaryotic translation initiation factor 5)
- FLVCR1 (FLVCR choline and heme transporter 1)
- MRPS17 (mitochondrial ribosomal protein S17)
- PLIN3 (perilipin 3)
- POLR1F (RNA polymerase I subunit F)
- PPP2R5E (protein phosphatase 2 regulatory subunit B'epsilon)
- PRRT2 (proline rich transmembrane protein 2)
- SAA1 (serum amyloid A1)
- SETD1B (SET domain containing 1B, histone lysine methyltransferase)
- TAOK1 (TAO kinase 1)
- VMA22 (vacuolar ATPase assembly factor VMA22)
- XRCC3 (X-ray repair cross complementing 3)
- ZNF28 (zinc finger protein 28)

Weak evidence from PAR-CLIP, PMID 24398324 (4):
EEF2, GIGYF1, PTGR3, USP14

Weak evidence from PAR-CLIP, PMID 26701625 (17):
- MON2 (MON2 regulator of endosome-to-Golgi trafficking)
- ATG9A (autophagy related 9A)
- SIRPA (signal regulatory protein alpha)
- PTPN9 (protein tyrosine phosphatase non-receptor type 9)
- N4BP1 (NEDD4 binding protein 1)
- HS6ST1 (heparan sulfate 6-O-sulfotransferase 1)
- NTSR1 (neurotensin receptor 1)
- SF1 (splicing factor 1)
- RNPS1 (RNA binding protein with serine rich domain 1)
- RNF40 (ring finger protein 40)
- FOSL1 (FOS like 1, AP-1 transcription factor subunit)
- PTMA (prothymosin alpha)
- AMD1 (adenosylmethionine decarboxylase 1)
- UNC5B (unc-5 netrin receptor B)
- DUS2 (dihydrouridine synthase 2)
- MTX3 (metaxin 3)
- RNF187 (ring finger protein 187)

Weak evidence from PAR-CLIP, PMID 27292025 (36):
- SASH1 (SAM and SH3 domain containing 1)
- RILPL1 (Rab interacting lysosomal protein like 1)
- NR2F6 (nuclear receptor subfamily 2 group F member 6)
- IL17RB (interleukin 17 receptor B)
- PPIL4 (peptidylprolyl isomerase like 4)
- SLC30A4 (solute carrier family 30 member 4)
- MBD3 (methyl-CpG binding domain protein 3)
- HARBI1 (harbinger transposase derived 1)
- ZNF555 (zinc finger protein 555)
- MYDGF (myeloid derived growth factor)
- GNL3L (G protein nucleolar 3 like)
- PPM1K (protein phosphatase, Mg2+/Mn2+ dependent 1K)
- STK32A (serine/threonine kinase 32A)
- ZNF641 (zinc finger protein 641)
- KCNIP3 (potassium voltage-gated channel interacting protein 3)
- OCIAD2 (OCIA domain containing 2)
- GAN (gigaxonin)
- SOCS5 (suppressor of cytokine signaling 5)
- ZNF747 (zinc finger protein 747)
- TLCD2 (TLC domain containing 2)
- FCRL2 (Fc receptor like 2)
- ZNF157 (zinc finger protein 157)
- STEAP2 (STEAP2 metalloreductase)
- SHOC2 (SHOC2 leucine rich repeat scaffold protein)
- CCL16 (C-C motif chemokine ligand 16)
- ZNF716 (zinc finger protein 716)
- SALL4 (spalt like transcription factor 4)
- ALDOA (aldolase, fructose-bisphosphate A)
- RTCB (RNA 2',3'-cyclic phosphate and 5'-OH ligase)
- GABPB2 (GA binding protein transcription factor subunit beta 2)
- COL9A2 (collagen type IX alpha 2 chain)
- VDR (vitamin D receptor)
- EXPH5 (exophilin 5)
- IRAK2 (interleukin 1 receptor associated kinase 2)
- VPS53 (VPS53 subunit of GARP complex)
- SSTR2 (somatostatin receptor 2)
